Leucopelargonidin and leucocyanidin biosynthesis

Organism: Oryza sativa
Source: Plant Reactome R-OSA-1119415

leucopelargonidin and leucocyanidin biosynthesis

Parent pathway: Secondary metabolism

Steps, following the curated links (steps without a link are placed after those that make their inputs):

Step 1: dihydrokaempferol + NADPH + H+ + O2 -> dihydroquercetin + NADP+ + H2O
Inputs: dihydrokaempferol + NADPH + H+ + O2
Outputs: dihydroquercetin + NADP+ + H2O
Compartment: cytosol
Catalyst: flavonoid-3-hydroxylase, flavonoid 3'-monooxygenase activity (EC 1.14.14.82)
Dihydrokaempferol is converted into dihydroquercetin by enzymatic activity of flavonoid 3'-monooxygenase
dihydrokaempferol + NADPH + H+ + O2 + H+ <=> dihydroquercetin + NADP+ + H2O
Where:
  dihydroquercetin = (+)-taxifolin
  flavonoid-3-hydroxylase = any of flavonoid-3-hydroxylase (LOC_OS10G16974.1) (CYP75B4), flavonoid-3-hydroxylase (LOC_OS10G17260.1) (CYP75B3)
Next: step 3
Leads on, in another pathway, to: dihydroquercetin+NADPH+O2->a hydroxyflavonone+dihydromyricetin+NADP++H2O (in Leucodelphinidin biosynthesis)

Step 2: eriodictyol+O2+alpha-ketoglutarate->dihydroquercetin+CO2+succinate
Inputs: eriodictyol + O2 + 2OG
Outputs: dihydroquercetin + CO2 + SUCCA
Compartment: cytosol
Catalyst: Flavanone-3-hydroxylase, putative (LOC_Os04g56700.1) (F3H-1), flavanone 3-dioxygenase activity (EC 1.14.11.9)
Eriodictyol is converted into dihydroquercetin by enzymatic activity of flavanone-3-hydroxylase.
Where:
  2OG = 2-oxoglutarate(2-)
  SUCCA = succinate(2-)
Next: step 3
Leads on, in another pathway, to: dihydroquercetin+NADPH+O2->a hydroxyflavonone+dihydromyricetin+NADP++H2O (in Leucodelphinidin biosynthesis)

Step 3: dihydroquercetin+NADPH->leucocyanidin+NADP+
Inputs: dihydroquercetin + NADPH
Outputs: leucocyanidin + NADP+
Compartment: cytosol
Catalyst: cinnamoyl CoA reductase (LOC_OS09G09230.1), flavonoid 3'-monooxygenase activity (EC 1.14.14.82)
Dihydroquercetin is converted into leucocyanidin by enzymatic activity of dihydroflavonol-4-reductase.
Where:
  cinnamoyl CoA reductase (LOC_OS09G09230.1) = any of dihydroflavonol-4-reductase (LOC_OS01G44260.1), cinnamoyl CoA reductase (LOC_OS09G09230.1)

Step 4: Dihydrokaempferol 4-reductase
Inputs: dihydrokaempferol + NADPH + H+
Outputs: leucopelargonidin + NADP+
Compartment: cytosol
Catalyst: cinnamoyl CoA reductase (LOC_OS09G09230.1), dihydroflavanol 4-reductase activity (EC 1.1.1.219)
Dihydrokaempferol is converted into leucopelargonidin by enzymatic activity of Dihydrokaempferol 4-reductase.
Where:
  leucopelargonidin = cis-3,4-leucopelargonidin

Genes (6): CYP75B3, CYP75B4, F3H-1, LOC_OS01G44260.1, LOC_OS04G53830.1, LOC_OS09G09230.1